PD-1 Pathway in Tolerance and Autoimmunity
The PD-1 Pathway in Tolerance and Autoimmunity. Loise M. Francisco, et al. Immunol Rev. ;236:219-242. PMC2919275, F2

Ligation of TCR and PD-1 leads to tyrosine phosphorylation (P) of the ITIM and ITSM of PD-1. Binding of the ITSM by SHP-1 or SHP-2 results in the dephosphorylation of proximal signaling molecules and augmentation of PTEN expression. This effectively attenuates the activation of the PI3K and Akt pathways. PD-1 signaling may result in decreased T-cell proliferation, survival, protein synthesis, and IL-2 production. (Red arrows and text indicate consequence of PD-1-mediated signaling)

Text mining of the figure suggests these Homo sapiens genes: CD28, PTEN, MTOR
